Lovastatin
organism not stated, Comparative Toxicogenomics Database, MeSH D008148

Lovastatin results in decreased activity of protein:
- JAK1, JAK2 (PMID 17507688)
- HMGCR (PMID 15616150)

Lovastatin results in decreased phosphorylation of protein:
- MAPK1, MAPK3 (PMID 18434508)

Lovastatin results in decreased farnesylation of protein:
- HRAS (PMID 9018116)

Lovastatin results in decreased expression of protein:
- MKI67 (PMID 10856525)

Interactions in context:
- Lovastatin inhibits the reaction [IFNG results in increased expression of CD40 protein] (PMID 17507688)
- Lovastatin inhibits the reaction [TNF protein results in increased expression of CD40 protein] (PMID 16472124)
- CYP3A4 protein results in increased metabolism of Lovastatin (PMID 12243603)
- geranylgeraniol promotes the reaction [Lovastatin results in decreased farnesylation of HRAS protein] (PMID 9018116)
- Lovastatin inhibits the reaction [gadolinium chloride promotes the reaction [[ICAM1 protein binds to ICAM1 protein] which binds to ITGB2 protein]] (PMID 18317931)
- Lovastatin inhibits the reaction [Guanidine promotes the reaction [SOD1 protein mutant form binds to SOD1 protein mutant form]] (PMID 27556028)

Effects on cell and tissue processes:
- BCL2 protein inhibits the reaction [Lovastatin results in increased apoptotic process], in Ovary, Cell Line, Tumor (PMID 20298590)
- Lovastatin inhibits the reaction [TNF protein results in increased apoptotic process], in Cerebral Cortex, Endothelial Cells, Cells, Cultured (PMID 16472124)
- Lovastatin affects cell cycle (PMID 15943032)
- [Lovastatin co-treated with Berberine] affects cell cycle, in Cell Line, Tumor (PMID 21491092)
- Lovastatin results in decreased cell cycle, in Muscle, Smooth, Vascular, Cells, Cultured (PMID 10856525)
- Lovastatin results in increased DNA catabolic process, in Muscle, Smooth, Vascular, Cells, Cultured (PMID 10856525)
- Lovastatin results in decreased membrane lipid catabolic process (PMID 20640529)
- Lovastatin results in increased negative regulation of cell population proliferation (PMID 8169651)
- Lovastatin results in increased negative regulation of post-translational protein modification (PMID 8169651)
- Lovastatin inhibits the reaction [Guanidine promotes the reaction [[SOD1 protein mutant form binds to SOD1 protein mutant form] which results in increased protein homooligomerization]] (PMID 27556028)
- Lovastatin results in decreased protein prenylation (PMID 11839765)
- Lovastatin results in decreased response to oxidative stress (PMID 20640529)
